Equation: 2 Mn(2+) + H2O2 + 2 H(+) = 2 Mn(3+) + 2 H2O
Left side:
- 2 x Mn(2+) [manganese(2+)]: CHEBI:29035; formula Mn, charge 2; SMILES [Mn+2]
- 2 x H(+) [hydron]: CHEBI:15378; formula H, charge 1; SMILES [H+]
- H2O2 [hydrogen peroxide]: CHEBI:16240; formula H2O2, charge 0; SMILES OO
Right side:
- 2 x Mn(3+) [manganese(3+)]: CHEBI:29041; formula Mn, charge 3; SMILES [Mn+3]
- 2 x H2O [water]: CHEBI:15377; formula H2O, charge 0; SMILES O
Reaction SMILES (left to right): [Mn+2].[Mn+2].[H]OO[H].[H+].[H+]>>[Mn+3].[Mn+3].[H]O[H].[H]O[H]
Status: approved, chemically balanced.

Enzymes curated in Swiss-Prot (11 proteins, 5 organisms):
- Amycolatopsis sp. (strain ATCC 39116 / 75iv2): dyp2 (K7N5M8; experimental; PMID:23054399)
- Pleurotus eryngii (Boletus of the steppes): vpl2 (O94753; experimental; PMID:12884090, PMID:16246366, PMID:9987124); vpl1 (Q9UR19; experimental; PMID:9987124); vps1 (Q9UVP6; experimental; PMID:10187820)
- Irpex lacteus (Milk-white toothed polypore) (Polyporus tulipiferae): (P83918; curator inference)
- Phanerodontia chrysosporium (White-rot fungus) (Sporotrichum pruinosum): (P19136); (P78733); MNP1 (Q02567); (Q9URB1)
- Phlebia radiata (Wrinkled crust fungus): mnp2 (Q70LM3); mnp3 (Q96TS6)

Literature: PMID:3080953, PMID:23054399, PMID:2306104, PMID:18588065, PMID:2914954, PMID:1851156, PMID:1429709

Enzyme classification: EC 1.11.1.13, manganese peroxidase; EC 1.11.1.16, versatile peroxidase
Gene Ontology function: GO:0016689 manganese peroxidase activity
Cross-references: MetaCyc MANGANESE-PEROXIDASE-RXN; KEGG R00011
Rhea entry RHEA:22776.
